Biosynthetic pathway of cycloclavine in A
Clavine Alkaloids Gene Clusters of Penicillium and Related Fungi: Evolutionary Combination of Prenyltransferases, Monooxygenases and Dioxygenases. Juan F. Martín, et al. Genes (Basel). 2017 Dec;8(12):342. PMC5748660, F4

Biosynthetic pathway of cycloclavine in A. japonicus. The intermediate compound in brackets has been proposed by Jakubczyk et al. [,]. On each side the branches leading to agroclavine and festuclavine in C. purpurea and N. fumigata, respectively, are shown.
